A biochemical reaction

Equation
ATP + [Protein]-L-serine <=> ADP + [Protein]-O-phospho-L-serine

Compounds
ATP (C00002, C10H16N5O13P3)
ADP (C00008, C10H15N5O10P2)
[Protein]-L-serine (C02189, C4H6N2O3R2)
[Protein]-O-phospho-L-serine (C22692, C4H7N2O6PR2)

The reaction described above: ATP:[protein]-L-serine O-phosphotransferase
KEGG reaction R13188

Enzymes
CRIK-subfamily protein kinase (EC 2.7.11.35)
NEK9 subfamily protein kinase (EC 2.7.11.38)
ROCK-subfamily protein kinase (EC 2.7.11.39)
